Relations of Homo sapiens TRIAP1 in Comparative Toxicogenomics Database, through Pathway Commons
Gene-to-gene relations here were derived automatically, often by joining two papers through a shared chemical. They need not mean that one gene acts on the other.

TRIAP1 has its expression controlled by TP53 [PMID 15735003, 17982676, 23684607].
TRIAP1 is affected by (S)-colchicine [PMID 24211769]; 5-fluorouracil [PMID 17982676]; Arsenic [PMID 25304211]; Delta(9)-tetrahydrocannabinol [PMID 29691375]; Tungsten carbide [PMID 18078969]; Zinc deficiency [PMID 22171008]; adefovir pivoxil [PMID 25596134]; adenine [PMID 24211769]; aflatoxin B1 [PMID 20106945, 21632981, 21641981, 22100608, 27153756]; all-trans-retinoic acid [PMID 33167477]; benzo[a]pyrene [PMID 20064835, 20106945, 21632981, 32234424]; benzo[a]pyrene diol epoxide I [PMID 20382639, 26238291]; buprofezin [PMID 36287832]; cadmium dichloride [PMID 25596134]; carbamazepine [PMID 25979313]; chloroacetaldehyde [PMID 25596134]; cidofovir anhydrous [PMID 25596134]; cisplatin [PMID 19561079, 21532991, 25596134, 27392435]; cobalt atom [PMID 18078969]; cobalt dichloride [PMID 19320972]; copper(II) sulfate [PMID 19549813]; cyclosporin A [PMID 25562108]; dicrotophos [PMID 28302478]; dioxygen [PMID 25596134]; doxorubicin [PMID 29803840].
TRIAP1 is affected by ethyl methanesulfonate [PMID 23649840]; fenofibrate [PMID 25596134]; formaldehyde [PMID 23649840]; hydroxyurea [PMID 18647660]; ifosfamide [PMID 25596134]; leflunomide [PMID 28988120, 29427785]; methyl methanesulfonate [PMID 23649840]; mitomycin C [PMID 18647660]; ochratoxin A [PMID 30559759]; paracetamol [PMID 22230336]; potassium bromate [PMID 30559759]; quercetin [PMID 21632981]; tert-butyl hydroperoxide [PMID 15336504]; urethane [PMID 28818685].